# NDRG2
Type: protein
Organism: Homo sapiens
Identifier: Q9UN36
Protein name: Protein NDRG2

Curated causal relations that act on it:
- DAPK1 (Death-associated protein kinase 1) up-regulates the activity of NDRG2 by phosphorylation.
  Evidence (PMID 32500074; Homo sapiens): DAPK1 phosphorylates and activates N-myc downstream-regulated gene 2 (NDRG2), resulting in increased tau phosphorylation via a reduction in Pin1 expression ( xref ; xref ).
- SGK1 (Serine/threonine-protein kinase Sgk1) up-regulates NDRG2 by phosphorylation at Thr348 (GNRSRSRtLSQSSES), Thr330 (TRLSRSRtASLTSAA), Ser332 (LSRSRTAsLTSAASV).
  Evidence (PMID 15461589; Homo sapiens, HeLa cell, muscle, skeletal muscle, lung): Sgk1 phosphorylated ndrg2 at thr330, ser332 and thr348 in vitro. for example, the phosphorylation of thr330 or ser332 by sgk1 may prime ndrg2 for phosphorylation by gsk3 at ser326 and ser328 respectively, for example, the phosphorylation of thr330 or ser332 by sgk1 may prime ndrg2 for phosphorylation by gsk3 at ser326 and ser328 respectively, the phosphorylation of thr348 by sgk1 may prime for phosphorylation at ser344